Curated chemical-gene interactions, Comparative Toxicogenomics Database
Organism: Homo sapiens

Effects on cell and tissue processes:
- [the compound binds to 4-hydroxybenzoic acid] which results in increased positive regulation of cell death, in MCF-7 Cells (PMID 22552402)
- [the compound binds to Aspirin] which results in increased positive regulation of cell death, in MCF-7 Cells (PMID 22552402)
- [the compound binds to Salicylic Acid] which results in increased positive regulation of cell death, in MCF-7 Cells (PMID 22552402)
- [the compound binds to 4-hydroxybenzoic acid] which results in decreased positive regulation of cell population proliferation, in MCF-7 Cells (PMID 22552402)
- [the compound binds to Aspirin] which results in decreased positive regulation of cell population proliferation, in MCF-7 Cells (PMID 22552402)
- [the compound binds to Salicylic Acid] which results in decreased positive regulation of cell population proliferation, in MCF-7 Cells (PMID 22552402)

Compound: triphenylphosphinesilver (MeSH C518139)
